Category: Acrosome membrane
Organism: Homo sapiens
Source: UniProt location, location

Members (18):
ATP8B3, CCDC136, CFAP65, DCST1, DCST2, EQTN, IZUMO1, MFGE8, PCSK4, PKDREJ, RAB6A, RND2, SPACA3, SPACA6, TMEM225, TMEM95, VPS13B, ZPBP